Alginate metabolism

Functional roles, each with the reactions it catalyses.

Mannose-6-phosphate isomerase (EC 5.3.1.8)
  D-mannose-6-phosphate <=> D-fructose-6-phosphate (rxn00559)
Phosphomannomutase (EC 5.4.2.8)
  D-mannose-6-phosphate <=> D-Mannose1-phosphate (rxn01329)
Mannose-1-phosphate guanylyltransferase (GDP) (EC 2.7.7.22)
  GDP + H+ + D-Mannose1-phosphate <=> Phosphate + GDP-mannose (rxn00640)
GDP-mannose 6-dehydrogenase (EC 1.1.1.132)
  H2O + 2 NAD + GDP-mannose <=> 2 NADH + 3 H+ + GDP-D-mannuronate (rxn00638)
Acetoin (diacetyl) reductase (EC 1.1.1.5)
  NAD + ACTN <=> NADH + H+ + DTYL (rxn01685)
Hexuronate transporter
  H+ [outside] + Glucuronate [outside] <=> H+ [inside] + Glucuronate [inside] (rxn05574)
  H+ [outside] + D-Galacturonate [outside] <=> H+ [inside] + D-Galacturonate [inside] (rxn05673)

Class: Cell Wall and Capsule > Capsular and extracellular polysacchrides